FIGLA (folliculogenesis specific bHLH transcription factor)
Homo sapiens, CollecTRI2

Regulator class: DNA-binding transcription factor
Content: signed links from curated resources and from text mining of abstracts (ExTRI2); counts in brackets are statements of an increase or a decrease

Activated targets (9):
- ZP1 (zona pellucida glycoprotein 1): ExTRI2, GEREDB (2 up, 0 down); PMID 12468641, 34778283, 11730914
- NOBOX (NOBOX oogenesis homeobox): ExTRI2; PMID 32086523
- SOHLH1 (spermatogenesis and oogenesis specific basic helix-loop-helix 1): ExTRI2; PMID 32086523
- VDR (vitamin D receptor): ExTRI2; PMID 33972571
- KIT (KIT proto-oncogene, receptor tyrosine kinase): ExTRI2; PMID 32086523
- ZP2 (zona pellucida glycoprotein 2): ExTRI2, GEREDB (2 up, 0 down); PMID 12468641, 34778283, 15044608, 11730914
- LHX8 (LIM homeobox 8): ExTRI2; PMID 32086523
- SOHLH2 (spermatogenesis and oogenesis specific basic helix-loop-helix 2): ExTRI2; PMID 32086523
- ZP3 (zona pellucida glycoprotein 3): ExTRI2, GEREDB (2 up, 0 down); PMID 12468641, 34778283, 11730914

Targets with no sign in the literature, given a positive sign by the database's default rules (7):
- GDF9 (growth differentiation factor 9): ExTRI2; PMID 32086523
- NLRP5 (NLR family pyrin domain containing 5): ExTRI2; PMID 19258411
- RAD51 (RAD51 recombinase): ExTRI2; PMID 32086523
- SYCP3 (synaptonemal complex protein 3): ExTRI2; PMID 32086523
- TAF4B (TATA-box binding protein associated factor 4b): ExTRI2; PMID 32086523
- TCF3 (transcription factor 3): TRRUST; PMID 18499083
- YBX2 (Y-box binding protein 2): ExTRI2; PMID 32086523
